Candidate Homo sapiens genes, from OCR of the figure and alias matching: TRIO, APC, FERMT2, RHOG, MTM1, CDC42, EPN1, ABL1

Caption: Phagocytosis of apoptotic corpses. This figure shows an embryo apoptotic cell corpse (marked in red) that is being engulfed by a neighbour cell (marked in yellow). Three signaling pathways act redundantly to control cytosketal rearrangements in order to drive phagocytosis of cell corpses converging in CED‐10/Rac: A: CED‐1/SREC‐CED‐6/GULP pathway; B: CED‐2/CrkII‐CED‐5/Dock180‐CED‐12/ELMO pathway; C: CDC‐42 pathway. In addtion, MTM‐1, PDR‐1, and SRGP‐1 act as negative regulators of CED‐10/Rac. In the engulfing cell pathways, Small GTPases: MIG‐2, CED‐10, and CDC‐42 are shown in cyan, activators in green, and repressors in red.
Paper: Control of developmental networks by Rac/Rho small GTPases: How cytoskeletal changes during embryogenesis are orchestrated. Beatriz Sáenz‐Narciso, et al. Bioessays. 2016 Dec;38(12):1246-1254. PMC5132145, F4
Pathway figure: Phagocytosis of apoptotic corpses
